EC 2.3.2.31: RBR-type E3 ubiquitin transferase (BRENDA)
Reaction: + = +
Synonyms: ARIH1, ARIH2, HHARI, HOIP, Parkin, parkin RBR E3 ubiquitin ligase, PRKN, RBR E3, RBR-type E3, RBR-type E3 ligase, RBX1, RFA1, RFA4, RING Finger ABA-Related, RNF144, RNF144A, RNF144AA, RNF144AB, RNF144B, RNF19A, RNF19B, RNF217, RNF31, Triad1

Protein:
- Homo sapiens, Ctenopharyngodon idella, Arabidopsis thaliana [Kelsall 2013, Luo 2019, Fernandez 2020]
- accA (P0ABD5); Homo sapiens [Wenzel 2011]
- ARIH1 (Q9Y4X5); Homo sapiens [Scott 2016, Duda 2013, Yuan 2017, Dove 2017]
- ARIH1 (Q9Y4X5) (ARIH1 (Q9Y4X5): isoform ARIH1); Homo sapiens [Dove 2016]
- ARIH2 (O95376) (isoform ARIH2); Homo sapiens [White 2016]
- ARIH2 (O95376), ARIH1 (Q9Y4X5) (ARIH2 (O95376): isoform ARIH2; ARIH1 (Q9Y4X5): isoform ARIH1); Homo sapiens [Kelsall 2019]
- PRKN (O60260); Homo sapiens [Park 2017, Pao 2016, Kumar 2017]
- PRKN (O60260) (isoform parkin); Homo sapiens [Di Rita 2020]
- RNF144A (P50876) (isoform RNF144A); Homo sapiens [Zhang 2017]
- RNF31 (Q96EP0); Homo sapiens [Tsai 2020, Lechtenberg 2016]
- RNF31 (Q96EP0) (isoform RNF31); Homo sapiens [Johansson 2020]

Natural substrates and products:
- [E2 ubiquitin-conjugating enzyme cullin-1]-S-ubiquitinyl-L-cysteine + [acceptor protein]-L-lysine -> [E2 ubiquitin-conjugating enzyme cullin-1]-L-cysteine + [acceptor protein]-N6-ubiquitinyl-L-lysine (overall reaction for HHARI); Homo sapiens [Kelsall 2013]
- [E2 ubiquitin-conjugating enzyme cullin-2]-S-ubiquitinyl-L-cysteine + [acceptor protein]-L-lysine -> [E2 ubiquitin-conjugating enzyme cullin-2]-L-cysteine + [acceptor protein]-N6-ubiquitinyl-L-lysine (overall reaction for HHARI); Homo sapiens [Kelsall 2013]
- [E2 ubiquitin-conjugating enzyme cullin-3]-S-ubiquitinyl-L-cysteine + [acceptor protein]-L-lysine -> [E2 ubiquitin-conjugating enzyme cullin-3]-L-cysteine + [acceptor protein]-N6-ubiquitinyl-L-lysine (overall reaction for HHARI); Homo sapiens [Kelsall 2013]
- [E2 ubiquitin-conjugating enzyme cullin-4A]-S-ubiquitinyl-L-cysteine + [acceptor protein]-L-lysine -> [E2 ubiquitin-conjugating enzyme cullin-4A]-L-cysteine + [acceptor protein]-N6-ubiquitinyl-L-lysine (overall reaction for HHARI); Homo sapiens [Kelsall 2013]
- [E2 ubiquitin-conjugating enzyme cullin-5]-S-ubiquitinyl-L-cysteine + [acceptor protein]-L-lysine -> [E2 ubiquitin-conjugating enzyme cullin-5]-L-cysteine + [acceptor protein]-N6-ubiquitinyl-L-lysine (overall reaction for TRIAD1); Homo sapiens [Kelsall 2013]
- [E2 ubiquitin-conjugating enzyme UbcH5]-S-ubiquitinyl-L-cysteine + [acceptor protein]-L-lysine -> [E2 ubiquitin-conjugating enzyme UbcH5]-L-cysteine + [acceptor protein]-N6-ubiquitinyl-L-lysine (overall reaction); Homo sapiens [Wenzel 2011]
- [E2 ubiquitin-conjugating enzyme UBCH7]-S-ubiquitinyl-L-cysteine + [acceptor protein]-L-lysine -> [E2 ubiquitin-conjugating enzyme UBCH7]-L-cysteine + [acceptor protein]-N6-ubiquitinyl-L-lysine (overall reaction); Homo sapiens [Wenzel 2011, Duda 2013]
- [E2 ubiquitin-conjugating enzyme UBCH7]-S-ubiquitinyl-L-cysteine + [acceptor protein]-L-lysine -> [E2 ubiquitin-conjugating enzyme UBCH7]-L-cysteine + [acceptor protein]-N6-ubiquitinyl-L-lysine (overall reaction for TRIAD1); Homo sapiens [Kelsall 2013]
- [E2 ubiquitin-conjugating enzyme]-S-ubiquitinyl-L-cysteine + [acceptor protein]-L-lysine -> [E2 ubiquitin-conjugating enzyme]-L-cysteine + [acceptor protein]-N6-ubiquitinyl-L-lysine (overall reaction); Homo sapiens [Scott 2016]
- [E2 ubiquitin-conjugating enzyme]-S-ubiquitinyl-L-cysteine + [RBR-type E3 ubiquitin transferase]-L-cysteine -> [E2 ubiquitin-conjugating enzyme]-L-cysteine + [RBR-type E3 ubiquitin transferase]-S-ubiquitinyl-L-cysteine; Homo sapiens [Scott 2016]
- [RBR-type E3 ubiquitin transferase]-S-ubiquitinyl-L-cysteine + [acceptor protein]-L-lysine -> [RBR-type E3 ubiquitin transferase]-L-cysteine + [acceptor protein]-N6-ubiquitinyl-L-lysine; Homo sapiens [Scott 2016]

Substrates and products:
- the enzyme acts as a monoubiquitin conjugating enzyme for neddylated CUL3KLHL12-RBX1 substrate SEC13-SEC31A; Homo sapiens [Scott 2016]
- the enzyme is auto-inhibited; Homo sapiens [Duda 2013]
- the enzyme-substrate-interaction is neddylation-dependent; Homo sapiens [Kelsall 2013]
- [E2 ubiquitin-conjugating enzyme UBC26]-S-ubiquitinyl-L-cysteine + [receptor PYR1]-L-lysine -> [E2 ubiquitin-conjugating enzyme UBC26]-L-cysteine + [receptor PYR1]-N6-ubiquitinyl-L-lysine; Arabidopsis thaliana [Fernandez 2020]
- [E2 ubiquitin-conjugating enzyme UbcH5C]-S-ubiquitinyl-L-cysteine + [acceptor protein]-L-lysine -> [E2 ubiquitin-conjugating enzyme UbcH5C]-L-cysteine + [acceptor protein]-N6-ubiquitinyl-L-lysine; Homo sapiens [Tsai 2020]
- [E2 ubiquitin-conjugating enzyme UBCH7]-S-ubiquitinyl-L-cysteine + [acceptor protein]-L-lysine -> [E2 ubiquitin-conjugating enzyme UBCH7]-L-cysteine + [acceptor protein]-N6-ubiquitinyl-L-lysine; Homo sapiens [Tsai 2020]
- [E2 ubiquitin-conjugating enzyme UBCH7]-S-ubiquitinyl-L-cysteine + [SEC13-SEC31A]-L-lysine -> [E2 ubiquitin-conjugating enzyme UBCH7]-L-cysteine + [SEC13-SEC31A]-N6-ubiquitinyl-L-lysine; Homo sapiens [Scott 2016]
- [E2 ubiquitin-conjugating enzyme UBE2L3]-S-ubiquitinyl-L-cysteine + [Miro1]-L-lysine -> [E2 ubiquitin-conjugating enzyme UBE2L3]-L-cysteine + [Miro1]-N6-ubiquitinyl-L-lysine; Homo sapiens [Pao 2016]

Activators (+):
- neddylated cullin-1-RBX1 activates auto-inhibited isoform HHARI; Homo sapiens [Kelsall 2013]

Inhibitors (-):
- single-domain antibodies can modulate the activity of the E3 ligase HOIP and facilitate crystallization of its catalytic RBR domain. Single domain antibodies may inhibit most, if not all, ubiquitin linear chain formation with both E2 enzymes UbcH5C and UbcH7 equally, one group of antibodies has a small effect on the observed activity with UbcH5C, but drastically slows down linear chain formation with UbcH7; Homo sapiens [Tsai 2020]
- methyl (2E)-4-[(2-oxo-1,2,5,6,7,8-hexahydroquinoline-3-carbonyl)amino]but-2-enoate (labels RNF31 with proteome-wide selectivity and effectively inhibits linear polyubiquitin chain formation in vitro and in cells); Homo sapiens [Johansson 2020]
- methyl (2E)-4-[(2-oxo-2,5,6,7-tetrahydro-1H-cyclopenta[b]pyridine-3-carbonyl)amino]but-2-enoate (compound labels RNF31 RBR at the active site cysteine residue C885 in a time- and concentration-dependent manner. It effectively penetrates mammalian cells to inhibit RNF31 and NF-kappaB activation); Homo sapiens [Johansson 2020]

Function:
- physiological function (ARIH1 predominantly and extensively interacts with activated cullin-RING E3 enzymes and acts as a monoubiquitin conjugating enzyme for neddylated CUL3-RBX1 substrate SEC13-SEC31A. Efficient neddylated cullin-RING E3 substrate polyubiquitylation can be achieved by UBCH7-ARIH1-mediated priming and CDC34-mediated chain elongation); Homo sapiens [Scott 2016]
- physiological function (RING Finger ABA-Related1 (RFA1) and RFA4 E3 ubiquitin ligases are key regulators of abscisic acid receptor stability in root and leaf tissues, targeting abscisic acid receptors for degradation in different subcellular locations. Endogenous levels of PYR1 and PYL4 abscisic acid receptors are higher in the Rfa1 Rfa4 double mutant than in wild-type plants. UBC26 is the cognate nuclear E2 enzyme that interacts with the RFA4 E3 ligase and forms UBC26-RFA4-receptor complexes in nuclear speckles. Loss-of-function Ubc26 alleles and the Rfa1Rrfa4 double mutant show enhanced sensitivity to abscisic acid and accumulation of abscisic acid receptors compared with the wild-type); Arabidopsis thaliana [Fernandez 2020]
- physiological function (RING1 domains of HHARI promote open sate E2-ubiquitin conjugates. RING1 opening of E2-ubiquitin enforces ubiquitin transfer via the RING2 active site Cys. The hydrophobic surface of ubiquitin is required for transfer of ubiquitin to the RBR active site. Mutations that ablate ubiquitin binding to HHARI RING2 also decrease RBR ligase activity); Homo sapiens [Dove 2016]
- physiological function (RING1 domains of RNF144 promote open sate E2-ubiquitin conjugates. RING1 opening of E2-ubiquitin enforces ubiquitin transfer via the RING2 active site Cys); Homo sapiens [Dove 2016]
- physiological function (a short extension of ARIH1 RING1, Zn2+-loop II, acts as a steric wedge to disrupt closed E2-ubiquitin, resulting in open E2-ubiquitin that favors ubiquitin transfer to the E3 active site); Homo sapiens [Dove 2017]
- physiological function (downregulation of isoform RNF144B in kidney with small siRNA upregulates polyinosinic:polycytidylic acid poly(I:C)-induced inflammatory cytokines production, including IFN-I, TNF-alpha, IL-6, and transcription factor IRF3); Ctenopharyngodon idella [Luo 2019]
- physiological function (isoform RNF144A interacts with poly(ADP-ribose) polymerase PARP1, a DNA repair protein, through its carboxy-terminal region containing the transmembrane domain, and targets PARP1 for ubiquitination and subsequent proteasomal degradation. Induced expression of RNF144A decreases PARP1 protein levels and renders breast cancer cells resistant to the clinical-grade PARP inhibitor olaparib. Knockdown of endogenous RNF144A increases PARP1 protein levels and enhances cellular sensitivity to olaparib); Homo sapiens [Zhang 2017]
- physiological function (miR-218 targets parkin and negatively regulates PINK1/parkin-mediated mitophagy. Overexpression of microRNA miR-218 reduces parkin mRNA levels, reducing protein content and deregulating the E3 ubiquitin ligase action. Following miR-218 overexpression, mitochondria result less ubiquitylated and the autophagy machinery fails to proceed with correct mitochondrial clearance); Homo sapiens [Di Rita 2020]
- physiological function (parkin does not require an E2 enzyme for substrate ubiquitination, lysine selection, and polyubiquitin chain formation. Both phosphorylated ubiquitin and the ubiquitin-accepting substrate contribute to maximal ubiquitin conjugation turnover of phosphorylated parkin. Phosphorylated ubiquitin enhances the transthiolation step, whereas the substrate clears the phosphorylated parkin-ubiquitin thioester intermediate); Homo sapiens [Park 2017]
- physiological function (the activity of inactive parkin molecules can be stimulated by the presence of activated parkin molecules, molecules can function together to ligate ubiquitin); Homo sapiens [Kumar 2017]
- physiological function (the ubiquitin-associated domain-containing DCNL1 is monoubiquitylated when bound to cullin-RING E3 ubiquitin ligases.This monoubiquitylation depends on the cullin-RING E3 ubiquitin ligases-associated Ariadne RBR ligases TRIAD1 (ARIH2) andHHARI (ARIH1) and strictly requires the DCNL1's ubiquitin-associated domain); Homo sapiens [Kelsall 2019]
- physiological function (the ubiquitin-associated domain-containing DCNL1 is monoubiquitylated when bound to cullin-RING E3 ubiquitin ligases.This monoubiquitylation depends on the cullin-RING E3 ubiquitin ligases-associated Ariadne RBR ligases TRIAD1 (ARIH2) andHHARI (ARIH1) and strictly requires the DCNL1's ubiquitin-associated domain. Autoubiquitylated TRIAD1 mediates binding to the ubiquitin-associated domain and subsequently promotes a single ubiquitin attachment to DCNL1. DCNL1 monoubiquitylation is required for efficient cullin-RING E3 ubiquitin ligase activity); Homo sapiens [Kelsall 2019]

Expression:
- up-regulated (expression of isoforms RNF19A, RNF19B, RNF144AA, RNF144AB, RNF144B and RNF217 in kidney is induced by infection with grass carp reovirus); Ctenopharyngodon idella [Luo 2019]

Localisation:
- cytosol (isoform RFA1); Arabidopsis thaliana [Fernandez 2020]
- mitochondrion (mitophagy is regulated by a positive ubiquitylation feedback loop in which the PINK1 kinase phosphorylates both ubiquitin and the E3 ubiquitin ligase parkin. This event recruits parkin to the mitochondria); Homo sapiens [Di Rita 2020]
- nucleus (isoforms RFA1 and RFA4. RFA4 shows specific nuclear localization and promotes nuclear degradation of abscisic acid receptors); Arabidopsis thaliana [Fernandez 2020]

Source tissue:
- genes of isoforms RNF19A, RNF19B, RNF144AA, RNF144AB, RNF144B and RNF217 are constitutively expressed in all tissues examined. All proteins contain a RING, in between-ring and transmembrane domain; Ctenopharyngodon idella [Luo 2019]
- HEK-293 cell; Homo sapiens [Kelsall 2013]
- leaf; Arabidopsis thaliana [Fernandez 2020]
- neuron (endogenous Parkin is activated in neuronal cell lines in response to mitochondrial depolarization); Homo sapiens [Pao 2016]
- root; Arabidopsis thaliana [Fernandez 2020]

Post-translational modification:
- ubiquitination (both isoforms RFA1 and RFA4 are ubiquitinated in vivo); Arabidopsis thaliana [Fernandez 2020]

Variants:
- mutants in ARIH1's UBA-to-RING1 helix, RING1, RING1-to-IBR helix, and RING2 domains display activity profile signatures corresponding to intrinsic RBR E3 activities of ubiquitin transfer from UBCH7 to ARIH1, alignment of the RING2 active site, and intrinsic ability of RING2 to mediate ligation; Homo sapiens [Scott 2016]
- A46P (parkin disease mutant, loss of activity); Homo sapiens [Pao 2016]
- C357A (the mutant shows wild type activity); Homo sapiens [Wenzel 2011]
- C361A (mutation in isoform RFA4, affects its own ubiquitination and capability to ubiquitinate PYL4); Arabidopsis thaliana [Fernandez 2020]
- C431F (parkin disease mutant, loss of activity); Homo sapiens [Pao 2016]
- C431S/H433A (RING2 mutant, able to trap the catalytic parkin-ubiquitin intermediate); Homo sapiens [Kumar 2017]
- E321A/C431S/H433A (UBR2 patch mutant of parkin. In contrast to C431S/H433A, this mutant is defective in ubiquitin charging even in the presence of phosphoubiquitin); Homo sapiens [Kumar 2017]
- E352A (moderate reduction of ubiquitination activity); Homo sapiens [Dove 2016]
- G430D (parkin disease mutant, loss of activity); Homo sapiens [Pao 2016]
- H302A/E321A/C431S/H433A (60fold reduced in ubiquitin charging of the RING2); Homo sapiens [Kumar 2017]
- H359A (catalytic loop mutant); Homo sapiens [Duda 2013]
- I188A (inactive); Homo sapiens [Wenzel 2011]
- K161N (parkin disease mutant, loss of activity); Homo sapiens [Pao 2016]
- K211N (parkin disease mutant, loss of activity); Homo sapiens [Pao 2016]
- K27N (parkin disease mutant, 0.7fold reduction in activity); Homo sapiens [Pao 2016]
- N358A (catalytic loop mutant); Homo sapiens [Duda 2013]
- R275W (parkin disease mutant, loss of activity); Homo sapiens [Pao 2016]
- R363A (no observable effect); Homo sapiens [Dove 2016]
- R42P (parkin disease mutant, 2.2fold activation of activity); Homo sapiens [Pao 2016]
- S65A (parkin disease mutant, loss of activity); Homo sapiens [Pao 2016]
- T341N (mimic of mutant T415N in parkin, decreases HHARI's ligase activity substantially); Homo sapiens [Dove 2016]
- T415N (parkin disease mutant, loss of activity); Homo sapiens [Pao 2016]
- W336A (moderate reduction of ubiquitination activity); Homo sapiens [Dove 2016]

Subunits:
- x * 45000, SDS-PAGE; Homo sapiens [Duda 2013]

Crystal structure:
- cocrystal structure of HOIP RBR domain with single-domain antibody, use as a platform for soaking of ligands that target the active site cysteine of HOIP; Homo sapiens [Tsai 2020]
- structure of a parkin-phosphoubiquitin complex. Phosphoubiquitin binding induces a movement in the IBR domain to reveal a cryptic ubiquitin binding site. Mutation of this site negatively impacts on Parkin's activity. Ubiquitin binding promotes cooperation between parkin molecules; Homo sapiens [Kumar 2017]
- structure of ARIH1 in complex with UbcH7-ubiquitin, to 3.2 A resolution. ARIH1 is autoinhibited even in the complex. The ARIH1 UBA-L domain binds to ubiquitin and NEDD8; Homo sapiens [Dove 2017]
- structure of isoform HHARI, in complex with a UbcH7-ubiquitin thioester mimetic. Mechanistically important conformational changes in the RING1 and UBA-like domains of HHARI accompany UbcH7-ubiquitin binding. HHARI recruits E2-ubiquitin in an open conformation. HHARI optimally functions with UbcH7 that solely performs transthiolation, and HHARI prevents spurious discharge of ubiquitin from E2 to lysine residues by harboring structural elements that block E2-ubiquitin from adopting a closed conformation and participating in contacts to ubiquitin that promote an open E2-ubiquitin conformation; Homo sapiens [Yuan 2017]
- structure of the fully active HOIP-RBR in its transfer complex with an E2-ubiquitin conjugate. HOIP-RBR binds the E2-ubiquitin conjugate in an elongated fashion, with the E2 and E3 catalytic centers aligned for ubiquitin transfer, which structurally both requires and enables a HECT-like mechanism. Three distinct helix-IBR-fold motifs form ubiquitin-binding regions that engage the activated ubiquitin of the E2-ubiquitin conjugate as well as an additional regulatory ubiquitin molecule; Homo sapiens [Lechtenberg 2016]

Cloning:
- expressed in Escherichia coli BL21 cells; Homo sapiens [Kelsall 2013]
- expression in HEK-293 cell; Homo sapiens [Di Rita 2020, Kelsall 2019]
- expression in HEK-293T cell; Homo sapiens [Zhang 2017]

Purification:
- GSH-Sepharose column chromatography, amylose resin column chromatography, and Ni2+-Sepharose column chromatography; Homo sapiens [Kelsall 2013]

Application:
- analysis (co-crystal structure of HOIP RBR domain with single-domain antibody, use as a platform for soaking of ligands that target the active site cysteine of HOIP); Homo sapiens [Tsai 2020]
- analysis (development of activity-based probes by reengineering of a ubiquitin-charged E2 conjugating enzyme using tosyl-substituted doubly activated genes and application in profiling the transthiolation activity of the RBR E3 ligase Parkin in vitro and in cellular extracts); Homo sapiens [Pao 2016]
- analysis (development of chemical probes, ubiquitin C-terminal fluorescein thioesters UbMES and UbFluor, to qualitatively and quantitatively assess the activity of the RBR E3 ligase PARKIN in a simple experimental setup and in real time using fluorescence polarization. UbFluor quantitatively detects naturally occurring activation states of parkin caused by Ser65 phosphorylation and phosphorylated ubiquitin); Homo sapiens [Park 2017]
- medicine (isoform RNF144A interacts with poly(ADP-ribose) polymerase PARP1 through its carboxy-terminal region containing the transmembrane domain, and targets PARP1 for ubiquitination and subsequent proteasomal degradation. Induced expression of RNF144A decreases PARP1 protein levels and renders breast cancer cells resistant to the clinical-grade PARP inhibitor olaparib. Knockdown of endogenous RNF144A increases PARP1 protein levels and enhances cellular sensitivity to olaparib); Homo sapiens [Zhang 2017]
- medicine (parkin patient disease-associated mutation largely mediate their effect by altering transthiolation activity); Homo sapiens [Pao 2016]
- medicine upon infection, Trichinella spiralis secretes E2 Ub-conjugating protein UBE2L3, located in the secretory organ of the parasite during the muscle stages of infection. UBE2L3 but specifically binds to a panel of human RING E3 ligases, including the RBR E3 ARIH2 with which it interacts with a higher affinity than the mammalian ortholog UbcH7/UBE2L3. Expression of UBE2L3 in skeletal muscle cells causes a global downregulation in protein ubiquitination, most predominantly affecting motor, sarcomeric and extracellular matrix proteins, thus mediating their stabilization with regards to proteasomal degradation; Homo sapiens [White 2016]

Names used:
- ARIH1; Homo sapiens [Scott 2016, Dove 2016]
- ARIH2; Homo sapiens [Kelsall 2019]
- HHARI; Homo sapiens [Kelsall 2013, Duda 2013, Dove 2016]
- HHARI (human homologue of ariadne); Homo sapiens [Wenzel 2011]
- HOIP; Homo sapiens [Johansson 2020]
- Parkin; Homo sapiens [Wenzel 2011, Pao 2016]
- parkin RBR E3 ubiquitin ligase; Homo sapiens [Di Rita 2020]
- PRKN; Homo sapiens [Di Rita 2020]
- RBR E3; Homo sapiens [Wenzel 2011, Duda 2013]
- RBR-type E3; Homo sapiens [Scott 2016]
- RBR-type E3 ligase; Homo sapiens [Kelsall 2013]
- RFA1; Arabidopsis thaliana [Fernandez 2020]
- RFA4; Arabidopsis thaliana [Fernandez 2020]
- RING Finger ABA-Related; Arabidopsis thaliana [Fernandez 2020]
- RNF144; Homo sapiens [Dove 2016]
- RNF144A; Homo sapiens [Zhang 2017]
- RNF144AA; Ctenopharyngodon idella [Luo 2019]
- RNF144AB; Ctenopharyngodon idella [Luo 2019]
- RNF144B; Ctenopharyngodon idella [Luo 2019]
- RNF19A; Ctenopharyngodon idella [Luo 2019]
- RNF19B; Ctenopharyngodon idella [Luo 2019]
- RNF217; Ctenopharyngodon idella [Luo 2019]
- RNF31; Homo sapiens [Johansson 2020]
- Triad1; Homo sapiens [Kelsall 2013, Kelsall 2019]

References:
[Scott 2016] Scott, D.; Rhee, D.; Duda, D.; Kelsall, I.; Olszewski, J.; Paulo, J.; de Jong, A.; Ovaa, H.; Alpi, A.; Harper, J.; Schulman, B. Two distinct types of E3 ligases work in unison to regulate substrate ubiquitylation (2016), Cell, 166, 1198-1214 .
[Kelsall 2013] Kelsall, I.; Duda, D.; Olszewski, J.; Hofmann, K.; Knebel, A.; Langevin, F.; Wood, N.; Wightman, M.; Schulman, B.; Alpi, A. TRIAD1 and HHARI bind to and are activated by distinct neddylated Cullin-RING ligase complexes (2013), EMBO J., 32, 2848-2860 .
[Wenzel 2011] Wenzel, D.; Lissounov, A.; Brzovic, P.; Klevit, R. UBCH7 reactivity profile reveals parkin and HHARI to be RING/HECT hybrids (2011), Nature, 474, 105-108 .
[Duda 2013] Duda, D.; Olszewski, J.; Schuermann, J.; Kurinov, I.; Miller, D.; Nourse, A.; Alpi, A.; Schulman, B. Structure of HHARI, a RING-IBR-RING ubiquitin ligase Autoinhibition of an Ariadne-family E3 and insights into ligation mechanism (2013), Structure, 21, 1030-1041 .
[Tsai 2020] Tsai, Y.I.; Johansson, H.; Dixon, D.; Martin, S.; Chung, C.W.; Clarkson, J.; House, D.; Rittinger, K. Single-domain antibodies as crystallization chaperones to enable structure-based inhibitor development for RBR E3 ubiquitin ligases (2020), Cell Chem. Biol., 27, 83-93.e9 .
[Dove 2016] Dove, K.K.; Stieglitz, B.; Duncan, E.D.; Rittinger, K.; Klevit, R.E. Molecular insights into RBR E3 ligase ubiquitin transfer mechanisms (2016), EMBO Rep., 17, 1221-1235 .
[Luo 2019] Luo, L.; Zhu, D.; Huang, R.; Xiong, L.; Mehjabin, R.; He, L.; Liao, L.; Li, Y.; Zhu, Z.; Wang, Y. Molecular cloning and preliminary functional analysis of six RING-between-ring (RBR) genes in grass carp (Ctenopharyngodon idellus) (2019), Fish Shellfish Immunol., 87, 62-72 .
[Di Rita 2020] Di Rita, A.; Maiorino, T.; Bruqi, K.; Volpicelli, F.; Bellenchi, G.C.; Strappazzon, F. miR-218 inhibits mitochondrial clearance by targeting PRKN E3 ubiquitin ligase (2020), Int. J. Mol. Sci., 21, 355 .
[Johansson 2020] Johansson, H.; Tsai, Y.; Fantom, K.; Chung, C.; Kaemper, S.; Martino, L.; Thomas, D.; Eberl, H.; Muelbaier, M.; House, D.; Rittinger, K. Fragment-based covalent ligand screening enables rapid discovery of inhibitors for the RBR E3 ubiquitin ligase HOIP (2020), J. Am. Chem. Soc., 141, 2703-2712 .
[Park 2017] Park, S.; Foote, P.K.; Krist, D.T.; Rice, S.E.; Statsyuk, A.V. UbMES and UbFluor Novel probes for ring-between-ring (RBR) E3 ubiquitin ligase PARKIN (2017), J. Biol. Chem., 292, 16539-16553 .
[Kelsall 2019] Kelsall, I.R.; Kristariyanto, Y.A.; Knebel, A.; Wood, N.T.; Kulathu, Y.; Alpi, A.F. Coupled monoubiquitylation of the co-E3 ligase DCNL1 by Ariadne-RBR E3 ubiquitin ligases promotes cullin-RING ligase complex remodeling (2019), J. Biol. Chem., 294, 2651-2664 .
[Pao 2016] Pao, K.C.; Stanley, M.; Han, C.; Lai, Y.C.; Murphy, P.; Balk, K.; Wood, N.T.; Corti, O.; Corvol, J.C.; Muqit, M.M.; Virdee, S. Probes of ubiquitin E3 ligases enable systematic dissection of parkin activation (2016), Nat. Chem. Biol., 12, 324-331 .
[Yuan 2017] Yuan, L.; Lv, Z.; Atkison, J.; Olsen, S. Structural insights into the mechanism and E2 specificity of the RBR E3 ubiquitin ligase HHARI (2017), Nat. Commun., 8, 211 .
[Kumar 2017] Kumar, A.; Chaugule, V.K.; Condos, T.E.C.; Barber, K.R.; Johnson, C.; Toth, R.; Sundaramoorthy, R.; Knebel, A.; Shaw, G.S.; Walden, H. Parkin-phosphoubiquitin complex reveals cryptic ubiquitin-binding site required for RBR ligase activity (2017), Nat. Struct. Mol. Biol., 24, 475-483 .
[Lechtenberg 2016] Lechtenberg, B.C.; Rajput, A.; Sanishvili, R.; Dobaczewska, M.K.; Ware, C.F.; Mace, P.D.; Riedl, S.J. Structure of a HOIP/E2~ubiquitin complex reveals RBR E3 ligase mechanism and regulation (2016), Nature, 529, 546-550 .
[Zhang 2017] Zhang, Y.; Liao, X.H.; Xie, H.Y.; Shao, Z.M.; Li, D.Q. RBR-type E3 ubiquitin ligase RNF144A targets PARP1 for ubiquitin-dependent degradation and regulates PARP inhibitor sensitivity in breast cancer cells (2017), Oncotarget, 8, 94505-94518 .
[Fernandez 2020] Fernandez, M.A.; Belda-Palazon, B.; Julian, J.; Coego, A.; Lozano-Juste, J.; Inigo, S.; Rodriguez, L.; Bueso, E.; Goossens, A.; Rodriguez, P.L. RBR-type E3 ligases and the ubiquitin-conjugating enzyme UBC26 regulate abscisic acid receptor levels and signaling (2020), Plant Physiol., 182, 1723-1742 .
[White 2016] White, R.R.; Ponsford, A.H.; Weekes, M.P.; Rodrigues, R.B.; Ascher, D.B.; Mol, M.; Selkirk, M.E.; Gygi, S.P.; Sanderson, C.M.; Artavanis-Tsakonas, K. Ubiquitin-dependent modification of skeletal muscle by the parasitic nematode, Trichinella spiralis (2016), PLoS Pathog., 12, e1005977 .
[Dove 2017] Dove, K.K.; Olszewski, J.L.; Martino, L.; Duda, D.M.; Wu, X.S.; Miller, D.J.; Reiter, K.H.; Rittinger, K.; Schulman, B.A.; Klevit, R.E. Structural studies of HHARI/UbcH7-Ub reveal unique E2-Ub conformational restriction by RBR RING1 (2017), Structure, 25, 890-900 .